EC 2.2.1.7: 1-deoxy-D-xylulose-5-phosphate synthase (BRENDA) (part 1 of 5)
Reaction: pyruvate + D-glyceraldehyde 3-phosphate = 1-deoxy-D-xylulose 5-phosphate + CO2
Class: Transferases > Transferring aldehyde or ketonic groups > Transketolases and transaldolases
Synonyms: 1-D-deoxy-D-threo-2-pentulose 5-phosphate synthetase, 1-D-deoxyxylulose 5-phosphate synthase, 1-deoxy-D-threo-pentulose synthase, 1-deoxy-D-xylulose 5-phosphate synthase, 1-deoxy-D-xylulose 5-phosphate synthase 1, 1-deoxy-D-xylulose 5-phosphate synthase 2, 1-deoxy-D-xylulose 5-phosphate synthetase, 1-deoxy-D-xylulose-5-phosphate pyruvate lyase, 1-deoxy-D-xylulose-5-phosphate synthase, 1-desoxy-D-xylulose-5-phosphate synthase, CSDXS, D-1-deoxyxylulose 5-phosphate synthase, deoxyxylulose 5-phosphate synthase, deoxyxylulose-5-phosphate synthase, deoxyxylulose-5-phosphate synthetase, DXP, DXP synthase, DXP-synthase, DXPase, DXPS, DXS, DXS-I, DXS-II, DXS1, dxs11, DXS2, DXS3, EC 4.1.3.37, GbDXS1, GbDXS2, glyceraldehydes 3-phosphate-pyruvate ligase, GmDXS1, MtDXS1, MtDXS2, OsDXS1, OsDXS2, OsDXS3, PaDXS1, PaDXS2A, PaDXS2B, PdDXS1, PdDXS2, synthase, 1-deoxy-D-xylulose 5-phosphate
BRENDA pathways: isoprenoid biosynthesis; vitamin B1 metabolism
KEGG pathways: Biosynthesis of secondary metabolites; Terpenoid backbone biosynthesis; Thiamine metabolism
MetaCyc pathways: methylerythritol phosphate pathway I; methylerythritol phosphate pathway II; pyridoxal 5'-phosphate biosynthesis I; thiazole component of thiamine diphosphate biosynthesis I; thiazole component of thiamine diphosphate biosynthesis II

Protein in Escherichia coli: dxs (P77488) [Kuzuyama 2000, Lois 1998, Querol 2001, Morris 2013, Zhou 2017, Liang 2019]; studied in [Schürmann 2002, Querol 2002, Xiang 2007, Cordoba 2009, Brammer 2009, Brammer 2011, Bartee 2015, Sanders 2017, Bartee 2018, DeColli 2019]; gene dxs [Morris 2006]; yajO (P77735) [Kirby 2015]
Reaction and mechanism in Escherichia coli: pyruvate + D-glyceraldehyde 3-phosphate = 1-deoxy-D-xylulose 5-phosphate + CO2 (active site structure) [Xiang 2007]; pyruvate + D-glyceraldehyde 3-phosphate = 1-deoxy-D-xylulose 5-phosphate + CO2 (reaction follows a random sequential mechanism) [Brammer 2011]
Natural substrates and products in Escherichia coli: pyruvate + D-glyceraldehyde -> 1-deoxy-D-xylulose + CO2 (the reaction product, 1-deoxy-D-xylulose 5-phosphate, is a precursor to isoprenoids and vitamins) [Schürmann 2002]; pyruvate + D-glyceraldehyde 3-phosphate -> 1-deoxy-D-xylulose 5-phosphate + CO2 (the enzyme is crucial in the isoprenoid pathway, catalyzing the first step of the 2C-methyl-D-erythritol-4-phosphate, MEP, DXS is also a crucial enzyme for the biosynthesis of isopentenyl diphosphate, thiamine, and pyridoxol) [Xiang 2007]; pyruvate + D-glyceraldehyde 3-phosphate -> 1-deoxy-D-xylulose 5-phosphate + CO2 (the enzyme is important in the plastidic pathway of isoprenoid biosynthesis, including the 2C-methyl-D-erythritol-4-phosphate, MEP, pathway, in plants and shows a regulatory role catalyzing the initial step, overview) [Morris 2006]; pyruvate + D-glyceraldehyde 3-phosphate -> 1-deoxy-D-xylulose 5-phosphate + CO2 [Kirby 2015, Morris 2013, Bartee 2015, Sanders 2017, Bartee 2018, DeColli 2019, Zhou 2017, Liang 2019]
Substrates and products in Escherichia coli: pyruvate + D-glyceraldehyde -> 1-deoxy-D-xylulose + CO2 [Kuzuyama 2000, Brammer 2009]; pyruvate + D-glyceraldehyde 3-phosphate -> 1-deoxy-D-xylulose 5-phosphate + CO2 [Kuzuyama 2000, Lois 1998, Schürmann 2002, Xiang 2007, Morris 2006, Brammer 2009, Kirby 2015]; pyruvate + DL-glyceraldehyde 3-phosphate -> 1-deoxy-D-xylulose 5-phosphate + CO2 [Lois 1998]; hydroxypyruvate + D-glyceraldehyde 3-phosphate -> D-xylulose 5-phosphate + CO2 (7.2% of the activity with pyruvate) [Schürmann 2002]; pyruvate + D-erythrose -> 1-deoxy-D-fructose + CO2 (17% of the activity with D-glyceraldehyde) [Schürmann 2002]; pyruvate + D-erythrose 4-phosphate -> 1-deoxy-D-fructose 6-phosphate + CO2 (84% of the activity with D-glyceraldehyde) [Schürmann 2002]; pyruvate + D-glyceraldehyde -> 1-deoxy-D-xylulose + CO2 (as active as D-glyceraldehyde 3-phosphate) [Schürmann 2002]; pyruvate + glycolaldehyde -> 1-deoxy-L-erythrulose + CO2 (71% of the activity with D-glyceraldehyde) [Schürmann 2002]; no activity with D-glucose 6-phosphate, D-galactose 6-phosphate and free aldoses such as D-threose, D-xylose, D-arabinose or D-glucose [Querol 2002]; pyruvate + D-erythrose 4-phosphate -> 1-deoxy-D-fructose 6-phosphate + CO2 [Querol 2002]; pyruvate + D-ribose 5-phosphate -> 1-deoxy-D-sedoheptulose 7-phosphate + CO2 [Querol 2002]; pyruvate + glyceraldehyde 3-phosphate -> 1-deoxy-D-xylulose 5-phosphate + CO2 [Cordoba 2009]; pyruvate + D-glyceraldehyde 3-phosphate -> 1-deoxy-D-xylulose 5-phosphate + CO2 (D-glyceraldehyde and pyruvate bind reversibly and independently) [Brammer 2011]; pyruvate + 1-methyl-2-nitrosobenzene -> N-hydroxy-N-(2-methylphenyl)acetamide + CO2 [Morris 2013]; pyruvate + 1-nitrosonaphthalen-2-ol -> N-hydroxy-N-(2-hydroxynaphthalen-1-yl)acetamide + CO2 [Morris 2013]; pyruvate + 2-hydroxy-4,6-dinitrobenzaldehyde -> ? + CO2 [Morris 2013]; pyruvate + 3,5-dimethyl-4-nitroso-1-(propan-2-yl)-1H-pyrazole -> N-[3,5-dimethyl-1-(propan-2-yl)-1H-pyrazol-4-yl]-N-hydroxyacetamide + CO2 [Morris 2013]; pyruvate + 6-bromo-1-nitrosonaphthalen-2-ol -> N-(6-bromo-2-hydroxynaphthalen-1-yl)-N-hydroxyacetamide + CO2 [Morris 2013]; pyruvate + 6-hydroxy-5-nitrosonaphthalene-2-sulfonamide -> N-hydroxy-N-(2-hydroxy-6-sulfamoylnaphthalen-1-yl)acetamide + CO2 [Morris 2013]; pyruvate + 7-methoxy-1-nitrosonaphthalen-2-ol -> N-hydroxy-N-(2-hydroxy-7-methoxynaphthalen-1-yl)acetamide + CO2 [Morris 2013]; pyruvate + N,N-dimethyl-4-nitrosoaniline -> N-[4-(dimethylamino)phenyl]-N-hydroxyacetamide + CO2 [Morris 2013]
Substrates and products in Escherichia coli: pyruvate + nitrosobenzene -> ? + CO2 [Morris 2013]; pyruvate + nitrosobenzene -> N-hydroxy-N-phenylacetamide + CO2 [Morris 2013]
Cofactors in Escherichia coli: thiamine diphosphate (binding structure, overview) [Xiang 2007]; thiamine diphosphate [Kirby 2015, Morris 2013, Bartee 2015, Sanders 2017, Bartee 2018, DeColli 2019, Zhou 2017, Liang 2019]
Metals and ions in Escherichia coli: Mg2+ [Kuzuyama 2000]; Mn2+ [Kuzuyama 2000]; Mg2+ (required) [Xiang 2007]; Mg2+ (2 mM used in assay conditions) [Liang 2019]
Inhibitors (-) in Escherichia coli: D-glyceraldehyde (competitive inhibition with respect to pyruvate) [Brammer 2011]; D-glyceraldehyde 3-phosphate (substrate inhibition) [Brammer 2011]; pyruvate (substrate inhibition) [Brammer 2011]; 1-methyl-2-nitrosobenzene (weak inhibitory activity) [Morris 2013]; 1-nitrosonaphthalen-2-ol (weak inhibitory activity) [Morris 2013]; 3,5-dimethyl-4-nitroso-1-(propan-2-yl)-1H-pyrazole (weak inhibitory activity) [Morris 2013]; 6-bromo-1-nitrosonaphthalen-2-ol (weak inhibitory activity) [Morris 2013]; 6-hydroxy-5-nitrosonaphthalene-2-sulfonamide (weak inhibitory activity) [Morris 2013]; 7-methoxy-1-nitrosonaphthalen-2-ol (weak inhibitory activity) [Morris 2013]; benzylacetylphosphonate (competitive inhibitor) [Morris 2013]; N,N-dimethyl-4-nitrosoaniline (weak inhibitory activity) [Morris 2013]; nitrosobenzene (weak inhibitory activity) [Morris 2013]; (1E,1'E)-O,O'-(ethane-1,2-diyl)bis[2,4,5-trihydroxybenzaldehyde oxime] [Bartee 2015]; (1E,7E)-1-(2,4,5-trihydroxyphenyl)-3,6-dioxa-2,7-diazanona-1,7-dien-9-oate [Bartee 2015]; (E)-2,4,5-trihydroxybenzaldehyde O-benzyl oxime [Bartee 2015]; (E)-2,4,5-trihydroxybenzaldehyde O-methyl oxime [Bartee 2015]; (E)-2,4,5-trihydroxybenzaldehyde oxime [Bartee 2015]; (E)-2,4-dihydroxybenzaldehyde O-methyl oxime [Bartee 2015]; (E)-2,5-dihydroxybenzaldehyde O-methyl oxime [Bartee 2015]; (E)-2-fluoro-4,5-dihydroxybenzaldehyde O-methyl oxime [Bartee 2015]; (E)-2-fluoro-4,5-dimethoxybenzaldehyde O-methyl oxime [Bartee 2015]; (E)-2-hydroxy-3-nitrobenzaldehyde O-methyl oxime [Bartee 2015]; (E)-2-hydroxybenzaldehyde O-methyl oxime [Bartee 2015]; (E)-3,4,5-trihydroxybenzaldehyde O-methyl oxime [Bartee 2015]; (E)-3,4-dihydroxy-5-methoxybenzaldehyde O-methyl oxime [Bartee 2015]; (E)-4,5-difluoro-2-hydroxybenzaldehyde O-methyl oxime [Bartee 2015]; (E)-4-hydroxy-3-nitrobenzaldehyde O-methyl oxime [Bartee 2015]; (E)-5-[(2-methylhydrazono)methyl]benzene-1,2,4-triol [Bartee 2015]; (E)-uracil-6-carbaldehyde O-methyl oxime [Bartee 2015]; (E,Z)-2,4,5-trimethoxybenzaldehyde O-methyl oxime [Bartee 2015]; (E,Z)-3,4-dihydroxybenzaldehyde O-methyl oxime [Bartee 2015]; 5-[(methoxyamino)methyl]benzene-1,2,4-triol [Bartee 2015]; butyl acetyl phosphonate [Bartee 2015]; ketoclomazone [Bartee 2015]; benzylacetylphosphonate [Sanders 2017]; butylacetylphosphonate [Sanders 2017, Bartee 2018]; ethyl acetylphosphonate [Sanders 2017]; hexyl acetylphosphonate [Sanders 2017]; isopropylacetylphosphonate (weak inhibition) [Sanders 2017]
Inhibitors (-) in Escherichia coli: methyl acetylphosphonate [Sanders 2017]; octyl acetylphosphonate [Sanders 2017]; pentyl acetylphosphonate [Sanders 2017]; propyl acetylphosphonate [Sanders 2017]; (2R)-2-(4-[2-[(acetylphosphinato)oxy]ethyl]-1H-1,2,3-triazol-1-yl)-3-(4-hydroxyphenyl)propanoate [Bartee 2018]; (2R)-2-(4-[2-[(acetylphosphinato)oxy]ethyl]-1H-1,2,3-triazol-1-yl)-3-phenylpropanoate (most potent selective inhibitor) [Bartee 2018]; (2R)-2-(4-[2-[(acetylphosphinato)oxy]ethyl]-1H-1,2,3-triazol-1-yl)propanoate [Bartee 2018]; (2S)-2-(4-[2-[(acetylphosphinato)oxy]ethyl]-1H-1,2,3-triazol-1-yl)-3-(4-hydroxyphenyl)propanoate [Bartee 2018]; (2S)-2-(4-[2-[(acetylphosphinato)oxy]ethyl]-1H-1,2,3-triazol-1-yl)-3-phenylpropanoate [Bartee 2018]; (2S)-2-(4-[2-[(acetylphosphinato)oxy]ethyl]-1H-1,2,3-triazol-1-yl)propanoate [Bartee 2018]; 2-(1-benzyl-1H-1,2,3-triazol-4-yl)ethyl acetylphosphonate [Bartee 2018]; 2-(1-cyclohexyl-1H-1,2,3-triazol-4-yl)ethyl acetylphosphonate [Bartee 2018]; 2-(1-pentyl-1H-1,2,3-triazol-4-yl)ethyl acetylphosphonate [Bartee 2018]; 2-(1-[(2S)-1-[methyl(4-methylbenzene-1-sulfonyl)amino]-1-oxo-3-phenylpropan-2-yl]-1H-1,2,3-triazol-4-yl)ethyl acetylphosphonate [Bartee 2018]; 2-(1-[2-[methyl(methylsulfonyl)amino]-2-oxoethyl]-1H-1,2,3-triazol-4-yl)ethyl acetylphosphonate [Bartee 2018]; 2-[1-(2-hydroxyethyl)-1H-1,2,3-triazol-4-yl]ethyl acetylphosphonate [Bartee 2018]; 2-[1-(2-hydroxyphenyl)-1H-1,2,3-triazol-4-yl]ethyl acetylphosphonate [Bartee 2018]; 2-[1-(2-methoxy-2-oxoethyl)-1H-1,2,3-triazol-4-yl]ethyl acetylphosphonate [Bartee 2018]; 2-[1-(2-nitrobenzyl)-1H-1,2,3-triazol-4-yl]ethyl acetylphosphonate [Bartee 2018]; 2-[1-(2-phenylethyl)-1H-1,2,3-triazol-4-yl]ethyl acetylphosphonate [Bartee 2018]; 2-[1-(2-[methyl[(4-methylphenyl)sulfonyl]amino]-2-oxoethyl)-1H-1,2,3-triazol-4-yl]ethyl acetylphosphonate [Bartee 2018]; 2-[1-(3-hydroxyphenyl)-1H-1,2,3-triazol-4-yl]ethyl acetylphosphonate [Bartee 2018]; 2-[1-(4-hydroxyphenyl)-1H-1,2,3-triazol-4-yl]ethyl acetylphosphonate [Bartee 2018]; 2-[1-(4-nitrobenzyl)-1H-1,2,3-triazol-4-yl]ethyl acetylphosphonate [Bartee 2018]; 2-[1-(carboxymethyl)-1H-1,2,3-triazol-4-yl]ethyl acetylphosphonate [Bartee 2018]; 2-[1-(prop-2-en-1-yl)-1H-1,2,3-triazol-4-yl]ethyl acetylphosphonate [Bartee 2018]; 2-[1-[4-(methoxycarbonyl)benzyl]-1H-1,2,3-triazol-4-yl]ethyl acetylphosphonate [Bartee 2018]; lithium but-3-yn-1-yl acetylphosphonate [Bartee 2018]; Methylacetylphosphonate [Bartee 2018, DeColli 2019]
Ki in Escherichia coli: 3.2 mM for D-glyceraldehyde (pH 8.0, 37°C) [Brammer 2011]; 0.0104 mM for benzylacetylphosphonate (at pH 8.0 and 37°C) [Morris 2013]; 0.001 mM for (1E,1'E)-O,O'-(ethane-1,2-diyl)bis[2,4,5-trihydroxybenzaldehyde oxime] (at pH 8.0 and 37°C) [Bartee 2015]; 0.0026 mM for (E)-2,4,5-trihydroxybenzaldehyde oxime (at pH 8.0 and 37°C) [Bartee 2015]; 0.0039 mM for (E)-2,4,5-trihydroxybenzaldehyde O-methyl oxime (at pH 8.0 and 37°C) [Bartee 2015]; 0.0056 mM for butyl acetyl phosphonate (at pH 8.0 and 37°C) [Bartee 2015]; 0.0091 mM for (E)-2,4,5-trihydroxybenzaldehyde O-benzyl oxime (at pH 8.0 and 37°C) [Bartee 2015]; 0.0151 mM for (E)-2-fluoro-4,5-dihydroxybenzaldehyde O-methyl oxime (at pH 8.0 and 37°C) [Bartee 2015]; 0.0184 mM for (1E,7E)-1-(2,4,5-trihydroxyphenyl)-3,6-dioxa-2,7-diazanona-1,7-dien-9-oate (at pH 8.0 and 37°C) [Bartee 2015]; 0.0294 mM for (E)-3,4,5-trihydroxybenzaldehyde O-methyl oxime (at pH 8.0 and 37°C) [Bartee 2015]; 0.0478 mM for (E)-2-hydroxy-3-nitrobenzaldehyde O-methyl oxime (at pH 8.0 and 37°C) [Bartee 2015]; 0.075 mM for ketoclomazone (at pH 8.0 and 37°C) [Bartee 2015]; 0.075 mM for 5-[(methoxyamino)methyl]benzene-1,2,4-triol (Ki above 0.075 mM, at pH 8.0 and 37°C) [Bartee 2015]; 0.075 mM for (E)-5-[(2-methylhydrazono)methyl]benzene-1,2,4-triol (Ki above 0.075 mM, at pH 8.0 and 37°C) [Bartee 2015]; 0.1 mM for (E,Z)-2,4,5-trimethoxybenzaldehyde O-methyl oxime (Ki above 0.1 mM, at pH 8.0 and 37°C) [Bartee 2015]; 0.2 mM for (E,Z)-3,4-dihydroxybenzaldehyde O-methyl oxime (Ki above 0.2 mM, at pH 8.0 and 37°C) [Bartee 2015]; 0.2 mM for (E)-2-hydroxybenzaldehyde O-methyl oxime (Ki above 0.2 mM, at pH 8.0 and 37°C) [Bartee 2015]; 0.2 mM for (E)-2,5-dihydroxybenzaldehyde O-methyl oxime (Ki above 0.2 mM, at pH 8.0 and 37°C) [Bartee 2015]; 0.2 mM for (E)-2,4-dihydroxybenzaldehyde O-methyl oxime (Ki above 0.2 mM, at pH 8.0 and 37°C) [Bartee 2015]; 0.2 mM for (E)-3,4-dihydroxy-5-methoxybenzaldehyde O-methyl oxime (Ki above 0.2 mM, at pH 8.0 and 37°C) [Bartee 2015]; 0.2 mM for (E)-uracil-6-carbaldehyde O-methyl oxime (Ki above 0.2 mM, at pH 8.0 and 37°C) [Bartee 2015]; 0.2 mM for (E)-4-hydroxy-3-nitrobenzaldehyde O-methyl oxime (Ki above 0.2 mM, at pH 8.0 and 37°C) [Bartee 2015]; 0.2 mM for (E)-4,5-difluoro-2-hydroxybenzaldehyde O-methyl oxime (Ki above 0.2 mM, at pH 8.0 and 37°C) [Bartee 2015]; 0.2 mM for (E)-2-fluoro-4,5-dimethoxybenzaldehyde O-methyl oxime (Ki above 0.2 mM, at pH 8.0 and 37°C) [Bartee 2015]; 0.001 mM for methyl acetylphosphonate (at pH 8.0 and 37°C) [Sanders 2017]
Ki in Escherichia coli: 0.0014 mM for octyl acetylphosphonate (at pH 8.0 and 37°C) [Sanders 2017]; 0.0017 mM for pentyl acetylphosphonate (at pH 8.0 and 37°C) [Sanders 2017]; 0.0056 mM for butylacetylphosphonate (at pH 8.0 and 37°C) [Sanders 2017]; 0.00671 mM for ethyl acetylphosphonate (at pH 8.0 and 37°C) [Sanders 2017]; 0.0071 mM for propyl acetylphosphonate (at pH 8.0 and 37°C) [Sanders 2017]; 0.0089 mM for hexyl acetylphosphonate (at pH 8.0 and 37°C) [Sanders 2017]; 0.00009 mM for (2R)-2-(4-[2-[(acetylphosphinato)oxy]ethyl]-1H-1,2,3-triazol-1-yl)-3-phenylpropanoate (at pH 8.0 and 37°C) [Bartee 2018]; 0.00011 mM for 2-[1-(2-hydroxyphenyl)-1H-1,2,3-triazol-4-yl]ethyl acetylphosphonate (at pH 8.0 and 37°C) [Bartee 2018]; 0.00032 mM for 2-[1-(3-hydroxyphenyl)-1H-1,2,3-triazol-4-yl]ethyl acetylphosphonate (at pH 8.0 and 37°C) [Bartee 2018]; 0.00033 mM for (2R)-2-(4-[2-[(acetylphosphinato)oxy]ethyl]-1H-1,2,3-triazol-1-yl)-3-(4-hydroxyphenyl)propanoate (at pH 8.0 and 37°C) [Bartee 2018]; 0.00044 mM for 2-(1-cyclohexyl-1H-1,2,3-triazol-4-yl)ethyl acetylphosphonate (at pH 8.0 and 37°C) [Bartee 2018]; 0.00047 mM for lithium but-3-yn-1-yl acetylphosphonate (at pH 8.0 and 37°C) [Bartee 2018]; 0.00047 mM for 2-[1-(2-[methyl[(4-methylphenyl)sulfonyl]amino]-2-oxoethyl)-1H-1,2,3-triazol-4-yl]ethyl acetylphosphonate (at pH 8.0 and 37°C) [Bartee 2018]; 0.00052 mM for 2-(1-[2-[methyl(methylsulfonyl)amino]-2-oxoethyl]-1H-1,2,3-triazol-4-yl)ethyl acetylphosphonate (at pH 8.0 and 37°C) [Bartee 2018]; 0.00083 mM for 2-(1-[(2S)-1-[methyl(4-methylbenzene-1-sulfonyl)amino]-1-oxo-3-phenylpropan-2-yl]-1H-1,2,3-triazol-4-yl)ethyl acetylphosphonate (at pH 8.0 and 37°C) [Bartee 2018]; 0.00084 mM for 2-[1-(carboxymethyl)-1H-1,2,3-triazol-4-yl]ethyl acetylphosphonate (at pH 8.0 and 37°C) [Bartee 2018]; 0.001 mM for 2-[1-(2-hydroxyethyl)-1H-1,2,3-triazol-4-yl]ethyl acetylphosphonate (at pH 8.0 and 37°C) [Bartee 2018]; 0.001 mM for (2S)-2-(4-[2-[(acetylphosphinato)oxy]ethyl]-1H-1,2,3-triazol-1-yl)-3-(4-hydroxyphenyl)propanoate (at pH 8.0 and 37°C) [Bartee 2018]; 0.0013 mM for 2-[1-(2-methoxy-2-oxoethyl)-1H-1,2,3-triazol-4-yl]ethyl acetylphosphonate (at pH 8.0 and 37°C) [Bartee 2018]; 0.0013 mM for (2S)-2-(4-[2-[(acetylphosphinato)oxy]ethyl]-1H-1,2,3-triazol-1-yl)propanoate (at pH 8.0 and 37°C) [Bartee 2018]; 0.0021 mM for (2S)-2-(4-[2-[(acetylphosphinato)oxy]ethyl]-1H-1,2,3-triazol-1-yl)-3-phenylpropanoate (at pH 8.0 and 37°C) [Bartee 2018]; 0.0026 mM for butylacetylphosphonate (at pH 8.0 and 37°C) [Bartee 2018]
Ki in Escherichia coli: 0.0027 mM for 2-[1-(4-nitrobenzyl)-1H-1,2,3-triazol-4-yl]ethyl acetylphosphonate (at pH 8.0 and 37°C) [Bartee 2018]; 0.0029 mM for (2R)-2-(4-[2-[(acetylphosphinato)oxy]ethyl]-1H-1,2,3-triazol-1-yl)propanoate (at pH 8.0 and 37°C) [Bartee 2018]; 0.003 mM for 2-(1-pentyl-1H-1,2,3-triazol-4-yl)ethyl acetylphosphonate (at pH 8.0 and 37°C) [Bartee 2018]; 0.0054 mM for 2-[1-(2-nitrobenzyl)-1H-1,2,3-triazol-4-yl]ethyl acetylphosphonate (at pH 8.0 and 37°C) [Bartee 2018]; 0.006 mM for 2-[1-(4-hydroxyphenyl)-1H-1,2,3-triazol-4-yl]ethyl acetylphosphonate (at pH 8.0 and 37°C) [Bartee 2018]; 0.006 mM for 2-[1-(prop-2-en-1-yl)-1H-1,2,3-triazol-4-yl]ethyl acetylphosphonate (at pH 8.0 and 37°C) [Bartee 2018]; 0.008 mM for 2-(1-benzyl-1H-1,2,3-triazol-4-yl)ethyl acetylphosphonate (at pH 8.0 and 37°C) [Bartee 2018]; 0.008 mM for 2-[1-(2-phenylethyl)-1H-1,2,3-triazol-4-yl]ethyl acetylphosphonate (at pH 8.0 and 37°C) [Bartee 2018]; 0.008 mM for 2-[1-[4-(methoxycarbonyl)benzyl]-1H-1,2,3-triazol-4-yl]ethyl acetylphosphonate (at pH 8.0 and 37°C) [Bartee 2018]; 0.00324 mM for Methylacetylphosphonate (wild type enzyme, at pH 8.0 and 25-28°C) [DeColli 2019]; 0.125 mM for Methylacetylphosphonate (mutant enzyme H49A, at pH 8.0 and 25-28°C) [DeColli 2019]; 0.167 mM for Methylacetylphosphonate (mutant enzyme H49N, at pH 8.0 and 25-28°C) [DeColli 2019]; 0.24 mM for Methylacetylphosphonate (mutant enzyme H299N, at pH 8.0 and 25-28°C) [DeColli 2019]; 1.08 mM for Methylacetylphosphonate (mutant enzyme H299A, at pH 8.0 and 25-28°C) [DeColli 2019]
IC50 in Escherichia coli: 0.208 mM for nitrosobenzene (at pH 8.0 and 37°C) [Morris 2013]; 0.291 mM for 1-methyl-2-nitrosobenzene (at pH 8.0 and 37°C) [Morris 2013]; 0.354 mM for 6-hydroxy-5-nitrosonaphthalene-2-sulfonamide (at pH 8.0 and 37°C) [Morris 2013]; 0.522 mM for 6-bromo-1-nitrosonaphthalen-2-ol (at pH 8.0 and 37°C) [Morris 2013]; 0.844 mM for N,N-dimethyl-4-nitrosoaniline (at pH 8.0 and 37°C) [Morris 2013]; 1.065 mM for 1-nitrosonaphthalen-2-ol (at pH 8.0 and 37°C) [Morris 2013]; 2 mM for 7-methoxy-1-nitrosonaphthalen-2-ol (IC50 above 2.0 mM, at pH 8.0 and 37°C) [Morris 2013]; 2 mM for 3,5-dimethyl-4-nitroso-1-(propan-2-yl)-1H-pyrazole (IC50 above 2.0 mM, at pH 8.0 and 37°C) [Morris 2013]; 0.0018 mM for Methylacetylphosphonate (wild type enzyme, at pH 8.0 and 37°C) [Bartee 2018]; 0.005 mM for Methylacetylphosphonate (mutant enzyme R478A, at pH 8.0 and 37°C) [Bartee 2018]; 0.01 mM for Methylacetylphosphonate (wild type enzyme, in the presence of 0.08 mM pyruvate, at pH 8.0 and 25-28°C) [DeColli 2019]; 0.0319 mM for Methylacetylphosphonate (wild type enzyme, in the presence of 2 mM pyruvate, at pH 8.0 and 25-28°C) [DeColli 2019]; 0.38 mM for Methylacetylphosphonate (mutant enzyme H49A, in the presence of 0.08 mM pyruvate, at pH 8.0 and 25-28°C) [DeColli 2019]; 0.52 mM for Methylacetylphosphonate (mutant enzyme H49N, in the presence of 0.08 mM pyruvate, at pH 8.0 and 25-28°C) [DeColli 2019]; 0.78 mM for Methylacetylphosphonate (mutant enzyme H299N, in the presence of 0.08 mM pyruvate, at pH 8.0 and 25-28°C) [DeColli 2019]; 1.06 mM for Methylacetylphosphonate (mutant enzyme H49A, in the presence of 2 mM pyruvate, at pH 8.0 and 25-28°C) [DeColli 2019]; 1.7 mM for Methylacetylphosphonate (mutant enzyme H49N, in the presence of 2 mM pyruvate, at pH 8.0 and 25-28°C) [DeColli 2019]; 2.84 mM for Methylacetylphosphonate (mutant enzyme H299N, in the presence of 2 mM pyruvate, at pH 8.0 and 25-28°C) [DeColli 2019]; 3.2 mM for Methylacetylphosphonate (mutant enzyme H299A, in the presence of 0.08 mM pyruvate, at pH 8.0 and 25-28°C) [DeColli 2019]; 10 mM for Methylacetylphosphonate (mutant enzyme H299A, in the presence of 2 mM pyruvate, at pH 8.0 and 25-28°C) [DeColli 2019]
KM in Escherichia coli: 0.096 mM for pyruvate [Kuzuyama 2000]; 0.24 mM for D-glyceraldehyde 3-phosphate [Kuzuyama 2000]; 38 mM for D-glyceraldehyde [Kuzuyama 2000]; 0.0011 mM for pyruvate [Brammer 2009]; 0.226 mM for D-glyceraldehyde 3-phosphate [Brammer 2009]; 0.023 mM for D-glyceraldehyde 3-phosphate (pH 8.0, 37°C) [Brammer 2011]; 0.049 mM for pyruvate (pH 8.0, 37°C) [Brammer 2011]; 0.018 mM for 6-hydroxy-5-nitrosonaphthalene-2-sulfonamide (at pH 8.0 and 37°C) [Morris 2013]; 0.024 mM for 6-bromo-1-nitrosonaphthalen-2-ol (at pH 8.0 and 37°C) [Morris 2013]; 0.041 mM for 1-nitrosonaphthalen-2-ol (at pH 8.0 and 37°C) [Morris 2013]; 0.054 mM for N,N-dimethyl-4-nitrosoaniline (at pH 8.0 and 37°C) [Morris 2013]; 0.063 mM for 7-methoxy-1-nitrosonaphthalen-2-ol (at pH 8.0 and 37°C) [Morris 2013]; 0.099 mM for 1-methyl-2-nitrosobenzene (at pH 8.0 and 37°C) [Morris 2013]; 0.387 mM for 3,5-dimethyl-4-nitroso-1-(propan-2-yl)-1H-pyrazole (at pH 8.0 and 37°C) [Morris 2013]; 0.512 mM for 2-hydroxy-4,6-dinitrobenzaldehyde (at pH 8.0 and 37°C) [Morris 2013]; 0.042 mM for D-glyceraldehyde 3-phosphate (wild type enzyme, at pH 8.0 and 37°C) [Bartee 2018]; 2.3 mM for D-glyceraldehyde 3-phosphate (mutant enzyme R478A, at pH 8.0 and 37°C) [Bartee 2018]; 0.0015 mM for D-glyceraldehyde 3-phosphate (apparent value, mutant enzyme H299N, at pH 8.0 and 25-28°C) [DeColli 2019]; 0.0033 mM for D-glyceraldehyde 3-phosphate (apparent value, mutant enzyme H299A, at pH 8.0 and 25-28°C) [DeColli 2019]; 0.0142 mM for D-glyceraldehyde 3-phosphate (apparent value, wild type enzyme, at pH 8.0 and 25-28°C) [DeColli 2019]; 0.0162 mM for D-glyceraldehyde 3-phosphate (apparent value, mutant enzyme H49A, at pH 8.0 and 25-28°C) [DeColli 2019]; 0.029 mM for D-glyceraldehyde 3-phosphate (apparent value, mutant enzyme H49N, at pH 8.0 and 25-28°C) [DeColli 2019]; 0.0442 mM for pyruvate (apparent value, wild type enzyme, at pH 8.0 and 25-28°C) [DeColli 2019]; 1.07 mM for pyruvate (apparent value, mutant enzyme H49A, at pH 8.0 and 25-28°C) [DeColli 2019]; 1.08 mM for pyruvate (apparent value, mutant enzyme H299N, at pH 8.0 and 25-28°C) [DeColli 2019]; 1.1 mM for pyruvate (apparent value, mutant enzyme H299A, at pH 8.0 and 25-28°C) [DeColli 2019]; 1.61 mM for pyruvate (apparent value, mutant enzyme H49N, at pH 8.0 and 25-28°C) [DeColli 2019]; 0.107 mM for pyruvate (DXR-coupled assay, at pH 8.0 and 37°C) [Liang 2019]; 0.123 mM for pyruvate (HPLC method, at pH 8.0 and 37°C) [Liang 2019]
kcat in Escherichia coli: the most efficient turnover of substrates is observed in HEPES buffer, pH 8.0 [Brammer 2011]; 2.6 s-1 for pyruvate (pH 8.0, 37°C) [Brammer 2011]; 0.006 s-1 for 2-hydroxy-4,6-dinitrobenzaldehyde (at pH 8.0 and 37°C) [Morris 2013]; 0.015 s-1 for N,N-dimethyl-4-nitrosoaniline (at pH 8.0 and 37°C) [Morris 2013]; 0.018 s-1 for 1-nitrosonaphthalen-2-ol (at pH 8.0 and 37°C) [Morris 2013]; 0.02 s-1 for 6-hydroxy-5-nitrosonaphthalene-2-sulfonamide (at pH 8.0 and 37°C) [Morris 2013]; 0.022 s-1 for 7-methoxy-1-nitrosonaphthalen-2-ol (at pH 8.0 and 37°C) [Morris 2013]; 0.023 s-1 for 3,5-dimethyl-4-nitroso-1-(propan-2-yl)-1H-pyrazole (at pH 8.0 and 37°C) [Morris 2013]; 0.033 s-1 for 6-bromo-1-nitrosonaphthalen-2-ol (at pH 8.0 and 37°C) [Morris 2013]; 0.6 s-1 for 1-methyl-2-nitrosobenzene (at pH 8.0 and 37°C) [Morris 2013]; 0.045 s-1 for D-glyceraldehyde 3-phosphate (apparent value, mutant enzyme H299A, at pH 8.0 and 25-28°C) [DeColli 2019]; 0.05 s-1 for D-glyceraldehyde 3-phosphate (apparent value, mutant enzyme H49N, at pH 8.0 and 25-28°C) [DeColli 2019]; 0.17 s-1 for D-glyceraldehyde 3-phosphate (apparent value, mutant enzyme H299N, at pH 8.0 and 25-28°C) [DeColli 2019]; 0.45 s-1 for D-glyceraldehyde 3-phosphate (apparent value, mutant enzyme H49A, at pH 8.0 and 25-28°C) [DeColli 2019]; 1.38 s-1 for D-glyceraldehyde 3-phosphate (apparent value, wild type enzyme, at pH 8.0 and 25-28°C) [DeColli 2019]
kcat/KM in Escherichia coli: 0.0035 mM-1 s-1 for propanal [Brammer 2009]; 0.006 mM-1 s-1 for Butanal [Brammer 2009]; 0.01167 mM-1 s-1 for acetaldehyde [Brammer 2009]; 0.035 mM-1 s-1 for D-glyceraldehyde [Brammer 2009]; 13.67 mM-1 s-1 for D-glyceraldehyde 3-phosphate [Brammer 2009]; 0.045 mM-1 s-1 for 1-nitrosonaphthalen-2-ol (at pH 8.0 and 37°C) [Morris 2013]; 0.06 mM-1 s-1 for 3,5-dimethyl-4-nitroso-1-(propan-2-yl)-1H-pyrazole (at pH 8.0 and 37°C) [Morris 2013]; 0.28 mM-1 s-1 for N,N-dimethyl-4-nitrosoaniline (at pH 8.0 and 37°C) [Morris 2013]; 0.35 mM-1 s-1 for 7-methoxy-1-nitrosonaphthalen-2-ol (at pH 8.0 and 37°C) [Morris 2013]; 1.1 mM-1 s-1 for 6-hydroxy-5-nitrosonaphthalene-2-sulfonamide (at pH 8.0 and 37°C) [Morris 2013]; 1.3 mM-1 s-1 for 6-bromo-1-nitrosonaphthalen-2-ol (at pH 8.0 and 37°C) [Morris 2013]; 6 mM-1 s-1 for 1-methyl-2-nitrosobenzene (at pH 8.0 and 37°C) [Morris 2013]; 0.037 mM-1 s-1 for pyruvate (apparent value, mutant enzyme H299A, at pH 8.0 and 25-28°C) [DeColli 2019]; 0.173 mM-1 s-1 for pyruvate (apparent value, mutant enzyme H299N, at pH 8.0 and 25-28°C) [DeColli 2019]; 0.417 mM-1 s-1 for pyruvate (apparent value, mutant enzyme H49N, at pH 8.0 and 25-28°C) [DeColli 2019]; 0.422 mM-1 s-1 for pyruvate (apparent value, mutant enzyme H49A, at pH 8.0 and 25-28°C) [DeColli 2019]; 10.8 mM-1 s-1 for D-glyceraldehyde 3-phosphate (apparent value, mutant enzyme H299N, at pH 8.0 and 25-28°C) [DeColli 2019]; 15 mM-1 s-1 for D-glyceraldehyde 3-phosphate (apparent value, mutant enzyme H299A, at pH 8.0 and 25-28°C) [DeColli 2019]; 18.8 mM-1 s-1 for D-glyceraldehyde 3-phosphate (apparent value, mutant enzyme H49N, at pH 8.0 and 25-28°C) [DeColli 2019]; 27.3 mM-1 s-1 for D-glyceraldehyde 3-phosphate (apparent value, mutant enzyme H49A, at pH 8.0 and 25-28°C) [DeColli 2019]; 32.2 mM-1 s-1 for pyruvate (apparent value, wild type enzyme, at pH 8.0 and 25-28°C) [DeColli 2019]; 95 mM-1 s-1 for D-glyceraldehyde 3-phosphate (apparent value, wild type enzyme, at pH 8.0 and 25-28°C) [DeColli 2019]
Specific activity in Escherichia coli: 1167 µmol/min/mg (HPLC method, at pH 8.0 and 37°C) [Liang 2019]; 1233 µmol/min/mg (coupled assay, at pH 8.0 and 37°C) [Liang 2019]
Function in Escherichia coli: physiological function (required for the synthesis of the non-isoprenoid vitamins thiamine and pyridoxal) [Cordoba 2009]; physiological function (part of meyalonate-independent 2-C-methyl-D-erythritol 4-phosphate pathway, production of essential isoprenoid precursors) [Brammer 2009]
Localisation in Escherichia coli: chloroplast [Morris 2006]; plastid [Morris 2006]
Source tissue in Escherichia coli: culture condition:xylose-grown cell [Kirby 2015]
Variants in Escherichia coli: H49Q (mutant enzyme shows no detectable DXP-synthase activity, this demonstrates the key role of H49 for enzyme activity) [Querol 2001]; overexpression of the bacterial dxs gene in Solanum tuberosum tubers perturbs the isoprenoid metabolic network, expression analysis of the nine transgenic lines shows that four exhibit the altered regulation phenotype and five show a wild-type phenotype, the tubers with altered regulation phenotype e.g. show earlier apical bud growth with an 56-day-lag period before sprouting with altered phytohormone levels, overview [Morris 2006]; R420A (the mutation has no apparent effect on the affinities of nitroso substrates in C-N bond formation) [Morris 2013]; R478A (the mutation has no apparent effect on the affinities of nitroso substrates in C-N bond formation) [Morris 2013]; R478A (the mutant shows reduced affinity for D-glyceraldehyde 3-phosphate compared to the wild type enzyme) [Bartee 2018]; H299A (the mutant shows reduced activity compared to the wild type enzyme) [DeColli 2019]; H299N (the mutant shows reduced activity compared to the wild type enzyme) [DeColli 2019]; H49A (the mutant shows reduced activity compared to the wild type enzyme) [DeColli 2019]
Subunits in Escherichia coli: dimer (2 * 60000, gel filtration) [Kuzuyama 2000]; secondary structure analysis, the enzyme possesses a three domain structure, the active site of DXS is located at the interface of domains I and II in the same monomer [Xiang 2007]; homodimer [Zhou 2017]
Molecular weight in Escherichia coli: 60000 Da (2 * 60000, gel filtration) [Kuzuyama 2000]; 65000-69000 Da (SDS-PAGE) [Kuzuyama 2000, Lois 1998]
pH optimum in Escherichia coli: 7.5-8 [Kuzuyama 2000]; 8 [Brammer 2009]; 8 (the most efficient turnover of substrates is observed in HEPES buffer, pH 8.0) [Brammer 2011]
Temperature optimum in Escherichia coli: 42-44 °C [Kuzuyama 2000]
Crystal structure in Escherichia coli: purified recombinant wild-type and selenomethionine-labeled enzyme in complex with cofactor thiamine diphosphate, protein solution is mixed with the reservoir solution containing 30% w/v PEG 3350 and 200 mM Na,K-tartrate and infected by a fungus, the enzyme crystallized only after in situ proteolysis by a fungal protease, cryoprotection by 25% v/v ethylene glycol, X-ray diffraction structure determination and analysis at 2.4 A resolution [Xiang 2007]
Cloning in Escherichia coli: overexpression [Lois 1998]; overexpression of the His-tagged enzyme in Escherichia coli, production of the selenomethionine enzyme form in Escherichia coli strain B834 [Xiang 2007]; gene dxs, overexpression in transgenic Solanum tuberosum tubers [Morris 2006]; expressed in Escherichia coli BL21(DE3) cells [Sanders 2017]
Purification in Escherichia coli: overexpression [Kuzuyama 2000]; recombinant His-tagged enzymes from Escherichia coli by nickel affinity and anion exchange chromatography, and gel filtration [Xiang 2007]
Application in Escherichia coli: drug development (DXS is an attractive target for the development of antibiotics, antimalarials, and herbicides) [Xiang 2007]
Names used in Escherichia coli: DXS [Querol 2002, Xiang 2007, Morris 2006, Cordoba 2009, Kirby 2015, Liang 2019]; 1-deoxy-D-xylulose-5-phosphate synthase [Cordoba 2009]; 1-deoxy-D-xylulose 5-phosphate synthase [Brammer 2009, Morris 2013, Bartee 2015, DeColli 2019]; DXP [Brammer 2009]; DXP synthase [Brammer 2011, Kirby 2015, Morris 2013, Bartee 2015, Sanders 2017, Bartee 2018, DeColli 2019]; DXPS [Zhou 2017]

References:
[Kuzuyama 2000] Kuzuyama, T.; Takagi, M.; Takahashi, S.; Seto, H. Cloning and characterization of 1-deoxy-D-xylulose 5-phosphate synthase from Streptomyces sp. strain CL190, which uses both the mevalonate and nonmevalonate pathways for isopentenyl diphosphate biosynthesis (2000), J. Bacteriol., 182, 891-897.
[Lois 1998] Lois, L.M.; Campos, N.; Putra, S.R.; Danielsen, K.; Rohmer, M.; Boronat, A. Cloning and characterization of a gene from Escherichia coli encoding a transketolase-like enzyme that catalyzes the synthesis of D-1-deoxyxylulose 5-phosphate, a common precursor for isoprenoid, thiamin, and pyridoxol biosynthesis (1998), Proc. Natl. Acad. Sci. USA, 95, 2105-2110.
[Querol 2001] Querol, J.; Rodriguez-Concepcion, M.; Boronat, A.; Imperial, S. Essential role of residue H49 for activity of Escherichia coli 1-deoxy-D-xylulose 5-phosphate synthase, the enzyme catalyzing the first step of the 2-C-methyl-D-erythritol 4-phosphate pathway for isoprenoid synthesis (2001), Biochem. Biophys. Res. Commun., 289, 155-160.
[Schürmann 2002] Schürmann, M.; Schürmann, M.; Sprenger, G.A. Fructose 6-phosphate aldolase and 1-deoxy-D-xylulose 5-phosphate synthase from Escherichia coli as tools in enzymatic synthesis of 1-deoxysugars (2002), J. Mol. Catal. B, 19-20, 247-252.
[Querol 2002] Querol, J.; Grosdemange-Billiard, C.; Rohmer, M.; Boronat, A.; Imperial, S. Enzymatic synthesis of 1-deoxysugar-phosphates using E. coli 1-deoxy-D-xylulose 5-phosphate synthase (2002), Tetrahedron Lett., 43, 8265-8268.
[Xiang 2007] Xiang, S.; Usunow, G.; Lange, G.; Busch, M.; Tong, L. Crystal structure of 1-deoxy-D-xylulose 5-phosphate synthase, a crucial enzyme for isoprenoids biosynthesis (2007), J. Biol. Chem., 282, 2676-2682.
[Morris 2006] Morris, W.L.; Ducreux, L.J.; Hedden, P.; Millam, S.; Taylor, M.A. Overexpression of a bacterial 1-deoxy-D-xylulose 5-phosphate synthase gene in potato tubers perturbs the isoprenoid metabolic network: implications for the control of the tuber life cycle (2006), J. Exp. Bot., 57, 3007-3018.
[Cordoba 2009] Cordoba, E.; Salmi, M.; Leon, P. Unravelling the regulatory mechanisms that modulate the MEP pathway in higher plants (2009), J. Exp. Bot., 60, 2933-2943.
[Brammer 2009] Brammer, L.A.; Meyers, C.F. Revealing substrate promiscuity of 1-deoxy-D-xylulose 5-phosphate synthase (2009), Org. Lett., 11, 4748-4751.
[Brammer 2011] Brammer, L.A.; Smith, J.M.; Wade, H.; Meyers, C.F. 1-Deoxy-D-xylulose 5-phosphate synthase catalyzes a novel random sequential mechanism (2011), J. Biol. Chem., 286, 36522-36531.
[Kirby 2015] Kirby, J.; Nishimoto, M.; Chow, R.W.; Baidoo, E.E.; Wang, G.; Martin, J.; Schackwitz, W.; Chan, R.; Fortman, J.L.; Keasling, J.D. Enhancing terpene yield from sugars via novel routes to 1-deoxy-D-xylulose 5-phosphate (2015), Appl. Environ. Microbiol., 81, 130-138.
[Morris 2013] Morris, F.; Vierling, R.; Boucher, L.; Bosch, J.; Freel Meyers, C.L. DXP synthase-catalyzed C-N bond formation: nitroso substrate specificity studies guide selective inhibitor design (2013), ChemBioChem, 14, 1309-1315.
[Bartee 2015] Bartee, D.; Morris, F.; Al-Khouja, A.; Freel Meyers, C.L. Hydroxybenzaldoximes are D-GAP-competitive inhibitors of E. coli 1-deoxy-D-xylulose-5-phosphate synthase (2015), ChemBioChem, 16, 1771-1781.
[Sanders 2017] Sanders, S.; Vierling, R.J.; Bartee, D.; DeColli, A.A.; Harrison, M.J.; Aklinski, J.L.; Koppisch, A.T.; Freel Meyers, C.L. Challenges and hallmarks of establishing alkylacetylphosphonates as probes of bacterial 1-deoxy-D-xylulose 5-phosphate synthase (2017), ACS Infect. Dis., 3, 467-478 .
[Bartee 2018] Bartee, D.; Freel Meyers, C.L. Targeting the unique mechanism of bacterial 1-deoxy-D-xylulose-5-phosphate synthase (2018), Biochemistry, 57, 4349-4356 .
[DeColli 2019] DeColli, A.A.; Zhang, X.; Heflin, K.L.; Jordan, F.; Freel Meyers, C.L. Active site histidines link conformational dynamics with catalysis on anti-infective target 1-deoxy-D-xylulose 5-phosphate synthase (2019), Biochemistry, 58, 4970-4982 .
[Zhou 2017] Zhou, J.; Yang, L.; DeColli, A.; Freel Meyers, C.; Nemeria, N.S.; Jordan, F. Conformational dynamics of 1-deoxy-D-xylulose 5-phosphate synthase on ligand binding revealed by H/D exchange MS (2017), Proc. Natl. Acad. Sci. USA, 114, 9355-9360 .
[Liang 2019] Liang, Y.F.; Liu, H.; Li, H.; Gao, W.Y. Determination of the activity of 1-deoxy-D-xylulose 5-phosphate synthase by pre-column derivatization-HPLC using 1,2-diamino-4,5-methylenedioxybenzene as a derivatizing reagent (2019), Protein J., 38, 160-166 .